Pathway figure: Model of inhibition by insulin of APOC3 transcription and modulation by abdominal obesity
Paper: Abdominal obesity and hyperglycemia mask the effect of a common APOC3 haplotype on the risk of myocardial infarction13. Edward A Ruiz-Narváez, et al. Am J Clin Nutr. ;87(6):1932-1938. PMC3861874, F3

Caption: Model of inhibition by insulin of APOC3 transcription and modulation by abdominal obesity. A repressor rather than an activator mediates the action of insulin over APOC3 gene expression (pathway 1). In the absence of insulin, the transcriptional machinery (TM) is bound to the APOC3-promoter, which results in the transcription of APOC3-mRNA. In conditions of good insulin sensitivity, for example in lean individuals, the activated repressor is unable to bind to the mutant-type insulin response element (IRE), and the TM remains bound to the APOC3-promoter and results in overexpression of the APOC3 gene (pathway 2). In conditions of insulin resistance, for example in obese individuals, the repressor fails to be activated, and the TM remains bound to the APOC3-promoter and results in overexpression of the APOC3 gene regardless of the presence of mutations in the APOC3-IRE (pathways 3 and 4). IL, interleukin; TNF-α, tumor necrosis factor-α; TNFR, tumor necrosis factor receptor; JNK, jun N-terminal kinase; IRS-1, insulin receptor substrate-1; PI3K, phosphatidylinositol 3′-kinase.
